sphingosine 1-phosphate
Homo sapiens, Comparative Toxicogenomics Database, MeSH C060506

Sphingosine 1-phosphate results in increased expression of mRNA:
- IL6, MMP2, TNF (PMID 26518876)
- LAMA3, LAMB3, LAMC2 (PMID 15541073)
- HGF, IGF1 (PMID 19349368)
- CCN2 (PMID 25690654)
- CXCL8 (PMID 12039947)
- CYP17A1 (PMID 15666826)
- IL1B (PMID 32401414)
- MMP9 (PMID 25980589)
- PTGS2 (PMID 18612546)
- S1PR1 (PMID 24399507)

Sphingosine 1-phosphate results in increased expression of protein:
- GNAQ, MMP9, PLCB4, S1PR3 (PMID 25980589)
- AKT1 (PMID 27129165)
- CXCL8 (PMID 12039947)
- MMP2 (PMID 26518876)
- PTGS2 (PMID 18612546)

Sphingosine 1-phosphate results in increased phosphorylation of protein:
- CREB1, MAPK1, MAPK3 (PMID 18612546)
- JAK2, STAT3 (PMID 32401414)
- EGFR (PMID 26518876)

Sphingosine 1-phosphate results in decreased expression of mRNA:
- BAX (PMID 24399507)
- CXCR1 (PMID 16224106)

Sphingosine 1-phosphate results in increased activity of protein:
- HSF1 (PMID 34170685)

Sphingosine 1-phosphate results in increased secretion of protein:
- IL1B (PMID 32401414)

Sphingosine 1-phosphate affects the localization of protein modified form:
- RELA (PMID 26518876)

Sphingosine 1-phosphate results in increased uptake of protein:
- S1PR2 (PMID 26518876)

Interactions in context:
- GNAQ protein affects the reaction [sphingosine 1-phosphate results in increased expression of AKT1 protein] (PMID 27129165)
- S1PR3 protein affects the reaction [sphingosine 1-phosphate results in increased expression of AKT1 protein] (PMID 27129165)
- sphingosine 1-phosphate results in increased phosphorylation of and results in increased activity of AKT1 protein (PMID 16365044)
- sphingosine 1-phosphate inhibits the reaction [1-Methyl-4-phenylpyridinium results in increased expression of BAX mRNA] (PMID 24399507)
- sphingosine 1-phosphate inhibits the reaction [1-Methyl-4-phenylpyridinium results in increased expression of BCL2 mRNA] (PMID 24399507)
- sphingosine 1-phosphate inhibits the reaction [N-acetylsphingosine results in decreased expression of BCL2 mRNA] (PMID 24420784)
- sphingosine 1-phosphate inhibits the reaction [N-acetylsphingosine results in decreased expression of BCL2 protein] (PMID 24420784)
- JTE 013 inhibits the reaction [sphingosine 1-phosphate results in increased phosphorylation of CREB1 protein] (PMID 18612546)
- Suramin inhibits the reaction [sphingosine 1-phosphate results in increased phosphorylation of CREB1 protein] (PMID 18612546)
- 1-Butanol inhibits the reaction [sphingosine 1-phosphate results in increased expression of CXCL8 mRNA] (PMID 12039947)
- Dactinomycin inhibits the reaction [sphingosine 1-phosphate results in increased expression of CXCL8 mRNA] (PMID 12039947)
- Pertussis Toxin inhibits the reaction [sphingosine 1-phosphate results in increased expression of CXCL8 protein] (PMID 12039947)
- JTE 013 inhibits the reaction [sphingosine 1-phosphate results in increased phosphorylation of EGFR protein] (PMID 26518876)
- Fingolimod Hydrochloride inhibits the reaction [sphingosine 1-phosphate results in increased expression of GNAQ protein] (PMID 25980589)
- Phytochemicals analog inhibits the reaction [sphingosine 1-phosphate results in increased expression of GNAQ protein] (PMID 25980589)
- sphingosine 1-phosphate inhibits the reaction [beta-N-methylamino-L-alanine results in increased expression of GSK3A protein] (PMID 25769802)
- Wortmannin inhibits the reaction [sphingosine 1-phosphate inhibits the reaction [beta-N-methylamino-L-alanine results in increased expression of GSK3A protein]] (PMID 25769802)
- sphingosine 1-phosphate affects the reaction [beta-N-methylamino-L-alanine results in increased expression of GSK3B protein] (PMID 25769802)
- Wortmannin affects the reaction [sphingosine 1-phosphate affects the reaction [beta-N-methylamino-L-alanine results in increased expression of GSK3B protein]] (PMID 25769802)
- sphingosine 1-phosphate inhibits the reaction [1-Methyl-4-phenylpyridinium results in increased expression of HRK mRNA] (PMID 24399507)
- sphingosine 1-phosphate inhibits the reaction [N-acetylsphingosine results in increased expression of HRK mRNA] (PMID 24420784)
- Janus Kinase Inhibitors inhibits the reaction [sphingosine 1-phosphate results in increased expression of IL1B mRNA] (PMID 32401414)
- Janus Kinase Inhibitors inhibits the reaction [sphingosine 1-phosphate results in increased secretion of IL1B protein] (PMID 32401414)
- S1PR1 protein affects the reaction [sphingosine 1-phosphate results in increased expression of IL1B mRNA] (PMID 32401414)
- STAT3 protein affects the reaction [sphingosine 1-phosphate results in increased expression of IL1B mRNA] (PMID 32401414)
- STAT3 protein affects the reaction [sphingosine 1-phosphate results in increased secretion of IL1B protein] (PMID 32401414)
- JTE 013 inhibits the reaction [sphingosine 1-phosphate results in increased expression of IL6 mRNA] (PMID 26518876)
- sphingosine 1-phosphate inhibits the reaction [N-acetylsphingosine results in decreased expression of KDR mRNA] (PMID 15741222)
- sphingosine 1-phosphate inhibits the reaction [Thalidomide results in decreased expression of KDR mRNA] (PMID 15741222)
- JTE 013 inhibits the reaction [sphingosine 1-phosphate results in increased phosphorylation of MAPK1 protein] (PMID 18612546, 26518876)
- Plant Extracts inhibits the reaction [sphingosine 1-phosphate results in increased activity of and results in increased phosphorylation of MAPK1 protein] (PMID 22251058)
- sphingosine 1-phosphate results in increased phosphorylation of and results in increased activity of MAPK1 protein (PMID 16365044)
- Suramin inhibits the reaction [sphingosine 1-phosphate results in increased phosphorylation of MAPK1 protein] (PMID 18612546)
- U 0126 inhibits the reaction [sphingosine 1-phosphate results in increased phosphorylation of MAPK1 protein] (PMID 26518876)
- JTE 013 inhibits the reaction [sphingosine 1-phosphate results in increased phosphorylation of MAPK3 protein] (PMID 18612546, 26518876)
- Plant Extracts inhibits the reaction [sphingosine 1-phosphate results in increased activity of and results in increased phosphorylation of MAPK3 protein] (PMID 22251058)
- sphingosine 1-phosphate results in increased phosphorylation of and results in increased activity of MAPK3 protein (PMID 16365044)
- Suramin inhibits the reaction [sphingosine 1-phosphate results in increased phosphorylation of MAPK3 protein] (PMID 18612546)
- U 0126 inhibits the reaction [sphingosine 1-phosphate results in increased phosphorylation of MAPK3 protein] (PMID 26518876)
- JTE 013 inhibits the reaction [sphingosine 1-phosphate results in increased expression of MMP2 mRNA] (PMID 26518876)
- JTE 013 inhibits the reaction [sphingosine 1-phosphate results in increased expression of MMP2 protein] (PMID 26518876)
- Fingolimod Hydrochloride inhibits the reaction [sphingosine 1-phosphate results in increased expression of MMP9 mRNA] (PMID 25980589)
- Fingolimod Hydrochloride inhibits the reaction [sphingosine 1-phosphate results in increased expression of MMP9 protein] (PMID 25980589)
- JTE 013 inhibits the reaction [sphingosine 1-phosphate results in increased expression of MMP9 mRNA] (PMID 26518876)
- JTE 013 inhibits the reaction [sphingosine 1-phosphate results in increased expression of MMP9 protein] (PMID 26518876)
- Phytochemicals analog inhibits the reaction [sphingosine 1-phosphate results in increased expression of MMP9 mRNA] (PMID 25980589)
- Phytochemicals analog inhibits the reaction [sphingosine 1-phosphate results in increased expression of MMP9 protein] (PMID 25980589)
- sphingosine 1-phosphate inhibits the reaction [N-acetylsphingosine results in decreased expression of NRP1 mRNA] (PMID 15741222)
- sphingosine 1-phosphate inhibits the reaction [Thalidomide results in decreased expression of NRP1 mRNA] (PMID 15741222)
- sphingosine 1-phosphate inhibits the reaction [N-acetylsphingosine results in decreased expression of NRP2 mRNA] (PMID 15741222)
- sphingosine 1-phosphate inhibits the reaction [Thalidomide results in decreased expression of NRP2 mRNA] (PMID 15741222)
- Fingolimod Hydrochloride inhibits the reaction [sphingosine 1-phosphate results in increased expression of PLCB4 protein] (PMID 25980589)
- Phytochemicals analog inhibits the reaction [sphingosine 1-phosphate results in increased expression of PLCB4 protein] (PMID 25980589)
- dihydrosphingosine 1-phosphate inhibits the reaction [sphingosine 1-phosphate results in increased expression of PTGS2 mRNA] (PMID 18612546)
- dihydrosphingosine 1-phosphate inhibits the reaction [sphingosine 1-phosphate results in increased expression of PTGS2 protein] (PMID 18612546)
- JTE 013 inhibits the reaction [Simvastatin promotes the reaction [sphingosine 1-phosphate results in increased expression of PTGS2 mRNA]] (PMID 18612546)
- JTE 013 inhibits the reaction [sphingosine 1-phosphate results in increased expression of PTGS2 mRNA] (PMID 18612546)
- JTE 013 inhibits the reaction [sphingosine 1-phosphate results in increased expression of PTGS2 protein] (PMID 26518876)
- JTE 013 promotes the reaction [Suramin inhibits the reaction [sphingosine 1-phosphate results in increased expression of PTGS2 mRNA]] (PMID 18612546)
- Mevalonic Acid inhibits the reaction [Simvastatin promotes the reaction [sphingosine 1-phosphate results in increased expression of PTGS2 mRNA]] (PMID 18612546)
- MK 2206 inhibits the reaction [sphingosine 1-phosphate results in increased expression of PTGS2 protein] (PMID 26518876)
- S1PR2 mutant form inhibits the reaction [sphingosine 1-phosphate results in increased expression of PTGS2 mRNA] (PMID 18612546)
- S1PR3 mutant form inhibits the reaction [sphingosine 1-phosphate results in increased expression of PTGS2 mRNA] (PMID 18612546)
- Simvastatin promotes the reaction [sphingosine 1-phosphate results in increased expression of PTGS2 mRNA] (PMID 18612546)
- sphingosine 1-phosphate inhibits the reaction [dihydrosphingosine 1-phosphate results in increased expression of PTGS2 mRNA] (PMID 18612546)
- sphingosine 1-phosphate inhibits the reaction [dihydrosphingosine 1-phosphate results in increased expression of PTGS2 protein] (PMID 18612546)
- sphingosine 1-phosphate inhibits the reaction [sphingosine 1-phosphate results in increased expression of PTGS2 mRNA] (PMID 18612546)
- sphingosine 1-phosphate inhibits the reaction [sphingosine 1-phosphate results in increased expression of PTGS2 protein] (PMID 18612546)
- Suramin inhibits the reaction [Simvastatin promotes the reaction [sphingosine 1-phosphate results in increased expression of PTGS2 mRNA]] (PMID 18612546)
- Suramin inhibits the reaction [sphingosine 1-phosphate results in increased expression of PTGS2 mRNA] (PMID 18612546)
- Suramin promotes the reaction [JTE 013 inhibits the reaction [sphingosine 1-phosphate results in increased expression of PTGS2 mRNA]] (PMID 18612546)
- JTE 013 inhibits the reaction [sphingosine 1-phosphate affects the localization of RELA protein modified form] (PMID 26518876)
- S1PR1 protein binds to sphingosine 1-phosphate (PMID 35412894)
- Fingolimod Hydrochloride inhibits the reaction [sphingosine 1-phosphate results in increased expression of S1PR3 protein] (PMID 25980589)
- Phytochemicals analog inhibits the reaction [sphingosine 1-phosphate results in increased expression of S1PR3 protein] (PMID 25980589)
- Endocannabinoids inhibits the reaction [sphingosine 1-phosphate binds to and results in increased activity of S1PR5 protein] (PMID 30102254)
- sphingosine 1-phosphate binds to and results in increased activity of S1PR5 protein (PMID 30102254)
- sphingosine 1-phosphate inhibits the reaction [Thalidomide results in increased activity of SMPD2 protein] (PMID 15741222)
- [Resveratrol affects the localization of and results in decreased activity of SPHK1 protein] which results in decreased abundance of sphingosine 1-phosphate (PMID 26045781)
- sphingosine 1-phosphate inhibits the reaction [1-Methyl-4-phenylpyridinium results in decreased expression of SPHK1 mRNA] (PMID 24399507)
- sphingosine 1-phosphate inhibits the reaction [1-Methyl-4-phenylpyridinium results in decreased expression of SPHK1 protein] (PMID 24399507)
- SPHK1 protein results in increased chemical synthesis of sphingosine 1-phosphate (PMID 22251058)
- SPNS2 protein results in increased secretion of sphingosine 1-phosphate (PMID 29772789)
- TGFB2 protein promotes the reaction [SPNS2 protein results in increased secretion of sphingosine 1-phosphate] (PMID 29772789)
- Janus Kinase Inhibitors inhibits the reaction [sphingosine 1-phosphate results in increased phosphorylation of STAT3 protein] (PMID 32401414)
- JTE 013 inhibits the reaction [sphingosine 1-phosphate results in increased expression of TNF mRNA] (PMID 26518876)
- sphingosine 1-phosphate inhibits the reaction [TNF results in increased expression of VCAM1] (PMID 18981156)

Effects on cell and tissue processes:
- MK 2206 inhibits the reaction [sphingosine 1-phosphate results in increased activation of protein kinase B activity], in Bile Ducts, Epithelial Cells, Cell Line, Tumor (PMID 26518876)
- sphingosine 1-phosphate results in increased activation of protein kinase B activity, in Bile Ducts, Epithelial Cells, Cell Line, Tumor (PMID 26518876)
- sphingosine 1-phosphate inhibits the reaction [1-Methyl-4-phenylpyridinium results in increased apoptotic process], in Dopaminergic Neurons, Cell Line, Tumor (PMID 24399507)
- sphingosine 1-phosphate inhibits the reaction [Ceramides results in increased apoptotic process], in HL-60 Cells (PMID 9581819)
- sphingosine 1-phosphate inhibits the reaction [[Chlorpromazine co-treated with IL2 protein] results in increased apoptotic process], in Lymphocytes (PMID 11014349)
- sphingosine 1-phosphate inhibits the reaction [N,N-dimethylsphingosine inhibits the reaction [Calcitriol inhibits the reaction [Ceramides results in increased apoptotic process]]], in HL-60 Cells (PMID 9581819)
- sphingosine 1-phosphate promotes the reaction [beta-N-methylamino-L-alanine results in increased apoptotic process], in Neurons, Cell Line, Tumor (PMID 25769802)
- Fingolimod Hydrochloride analog inhibits the reaction [sphingosine 1-phosphate inhibits the reaction [1-Methyl-4-phenylpyridinium results in increased cell death]], in Dopaminergic Neurons, Cell Line, Tumor (PMID 24399507)
- sphingosine 1-phosphate inhibits the reaction [1-Methyl-4-phenylpyridinium results in increased cell death], in Dopaminergic Neurons, Cell Line, Tumor (PMID 24399507)
- sphingosine 1-phosphate inhibits the reaction [beta-N-methylamino-L-alanine results in decreased cellular metabolic process], in Neurons, Cell Line, Tumor (PMID 25769802)
- sphingosine 1-phosphate inhibits the reaction [beta-N-methylamino-L-alanine results in increased necrotic cell death], in Neurons, Cell Line, Tumor (PMID 25769802)
- Fingolimod Hydrochloride analog inhibits the reaction [sphingosine 1-phosphate inhibits the reaction [N-acetylsphingosine results in increased negative regulation of cell population proliferation]], in Neural Stem Cells, Cell Line, Tumor (PMID 24420784)
- sphingosine 1-phosphate inhibits the reaction [N-acetylsphingosine results in increased negative regulation of cell population proliferation], in Neural Stem Cells, Cell Line, Tumor (PMID 24420784)
- VPC23019 inhibits the reaction [sphingosine 1-phosphate inhibits the reaction [N-acetylsphingosine results in increased negative regulation of cell population proliferation]], in Neural Stem Cells, Cell Line, Tumor (PMID 24420784)
- sphingosine 1-phosphate inhibits the reaction [N-acetylsphingosine results in increased positive regulation of apoptotic process], in Neural Stem Cells, Cell Line, Tumor (PMID 24420784)
- Fingolimod Hydrochloride inhibits the reaction [sphingosine 1-phosphate results in increased positive regulation of ERK1 and ERK2 cascade], in Mammary Glands, Human, Cell Line, Tumor (PMID 25980589)
- Phytochemicals analog inhibits the reaction [sphingosine 1-phosphate results in increased positive regulation of ERK1 and ERK2 cascade], in Mammary Glands, Human, Cell Line, Tumor (PMID 25980589)
- sphingosine 1-phosphate results in increased positive regulation of ERK1 and ERK2 cascade, in Mammary Glands, Human, Cell Line, Tumor (PMID 25980589)
- JTE 013 inhibits the reaction [sphingosine 1-phosphate results in increased positive regulation of I-kappaB kinase/NF-kappaB signaling], in Bile Ducts, Epithelial Cells, Cell Line, Tumor (PMID 26518876)
- sphingosine 1-phosphate results in increased positive regulation of I-kappaB kinase/NF-kappaB signaling, in Bile Ducts, Epithelial Cells, Cell Line, Tumor (PMID 26518876)
- Fingolimod Hydrochloride inhibits the reaction [sphingosine 1-phosphate results in increased positive regulation of p38MAPK cascade], in Mammary Glands, Human, Cell Line, Tumor (PMID 25980589)
- Phytochemicals analog inhibits the reaction [sphingosine 1-phosphate results in increased positive regulation of p38MAPK cascade], in Mammary Glands, Human, Cell Line, Tumor (PMID 25980589)
- sphingosine 1-phosphate results in increased positive regulation of p38MAPK cascade, in Mammary Glands, Human, Cell Line, Tumor (PMID 25980589)
- Fingolimod Hydrochloride inhibits the reaction [sphingosine 1-phosphate results in increased positive regulation of protein kinase B signaling], in Mammary Glands, Human, Cell Line, Tumor (PMID 25980589)
- Phytochemicals analog inhibits the reaction [sphingosine 1-phosphate results in increased positive regulation of protein kinase B signaling], in Mammary Glands, Human, Cell Line, Tumor (PMID 25980589)
- sphingosine 1-phosphate results in increased positive regulation of protein kinase B signaling, in Mammary Glands, Human, Cell Line, Tumor (PMID 25980589)
- sphingosine 1-phosphate inhibits the reaction [N-acetylsphingosine results in increased positive regulation of reactive oxygen species biosynthetic process], in Neural Stem Cells, Cell Line, Tumor (PMID 24420784)
- sphingosine 1-phosphate inhibits the reaction [1-Methyl-4-phenylpyridinium results in increased reactive oxygen species biosynthetic process], in Dopaminergic Neurons, Cell Line, Tumor (PMID 24399507)
- [2,4,5,2',4',5'-hexachlorobiphenyl affects sphingosine metabolic process] which results in decreased abundance of sphingosine 1-phosphate, in Neurons, Cell Line, Tumor (PMID 34627992)
